Reaction catalysed:
- a D-alpha-amino acid + O2 + H2O = a 2-oxocarboxylate + H2O2 + NH4(+)
Rhea reactions: a D-alpha-amino acid + O2 + H2O = a 2-oxocarboxylate + H2O2 + NH4(+) (RHEA:21816); D-lysine + O2 + H2O = 6-amino-2-oxohexanoate + H2O2 + NH4(+) (RHEA:37583)
Cofactors recorded on its proteins: FAD (30)

Swiss-Prot proteins (31 in 30 organisms):
- Bradyrhizobium diazoefficiens (strain JCM 10833 / BCRC 13528 / IAM 13628 / NBRC 14792 / USDA 110): dao (Q89F89)
- Caenorhabditis briggsae: daao-1 (A8XJ44)
- Caenorhabditis elegans: daao-1 (Q95XG9)
- Candida boidinii (Yeast): DAO1 (Q9HGY3)
- Cavia porcellus (Guinea pig): DAO (Q9Z1M5)
- Cricetulus griseus (Chinese hamster) (Cricetulus barabensis griseus): DAO (Q9Z302)
- Cryptococcus deuterogattii (strain R265) (Cryptococcus gattii VGII (strain R265)): DAO2 (A0A095C6S0), DAO3 (A0A095CCB2)
- Cryptococcus neoformans (strain H99 / ATCC 208821 / CBS 10515 / FGSC 9487) (Cryptococcus neoformans var. grubii serotype A): DAO3 (J9VPE7)
- Dictyostelium discoideum (Social amoeba): ddo-1 (Q556W1)
- Dugesia ryukyuensis (Freshwater planarian flatworm): daao (T2HG31)
- Fusarium vanettenii (Neocosmospora pisi): P24552
- Glutamicibacter protophormiae (Brevibacterium protophormiae): dao (Q7X2D3)
- Homo sapiens (Human): DAO (P14920)
- Komagataella phaffii (strain GS115 / ATCC 20864) (Yeast) (Pichia pastoris): DAO1 (C4R4G9)
- Macaca fascicularis (Crab-eating macaque) (Cynomolgus monkey): DAO (A2V9Y8)
- Mus musculus (Mouse): Dao (P18894)
- Mycobacterium tuberculosis (strain ATCC 25177 / H37Ra): dao (A5U3S4)
- Mycobacterium tuberculosis (strain ATCC 25618 / H37Rv): dao (P9WP27)
- Mycobacterium tuberculosis (strain CDC 1551 / Oshkosh): dao (P9WP26)
- Oryctolagus cuniculus (Rabbit): DAO (P22942)
- Rasamsonia emersonii (Thermophilic fungus) (Talaromyces emersonii): DAO1 (A0A499UB99)
- Rattus norvegicus (Rat): Dao (O35078)
- Rhodotorula toruloides (Yeast) (Rhodosporidium toruloides): DAO1 (P80324)
- Rubrobacter xylanophilus (strain DSM 9941 / JCM 11954 / NBRC 16129 / PRD-1): dao (Q1AYM8)
- Schizosaccharomyces pombe (strain 972 / ATCC 24843) (Fission yeast): dao1 (Q9Y7N4)
- Streptomyces coelicolor (strain ATCC BAA-471 / A3(2) / M145): dao (Q9X7P6)
- Sus scrofa (Pig): DAO (P00371)
- Trigonopsis variabilis (Yeast): DAO1 (Q99042)
- Unknown prokaryotic organism: dao (A0A0E3JXD9)
- Zea mays (Maize): DAO (C0PBF8)

This is EC 1.4.3.3, D-amino-acid oxidase.
Class: Oxidoreductases (EC 1.-.-.-) > Acting on the CH-NH2 group of donors (EC 1.4.-.-) > With oxygen as acceptor (EC 1.4.3.-)
Comments:
- A flavoprotein (FAD).
- Wide specificity for D-amino acids.
- Also acts on glycine.
